iCstr1197FB23 (BioModels MODEL2304270003): Taurine and hypotaurine metabolism
Organism: Corynebacterium striatum
3 reactions and 2 genes.

- Acetate + ATP <=> Acetyl phosphate + ADP in the default. Acetate kinase (EC 2.7.2.1, 2.7.2.15), encoded by I6J27_04720.
- Acetyl-CoA + Phosphate <=> Acetyl phosphate + CoA in the default. Phosphotransacetylase (EC 2.3.1.8), encoded by I6J27_04715.
- 2-Oxoglutarate + O2 + Taurine => Aminoacetaldehyde + CO2 + H+ + Sulfite + Succinate in the default. Taurine dioxygenase (EC 1.14.11.17), no gene assigned.

Genes: I6J27_04720, I6J27_04715